Relations of Homo sapiens KRT18P42 in Comparative Toxicogenomics Database, through Pathway Commons

KRT18P42 is affected by cylindrospermopsin [PMID 24921660].